Target: CDC6+CDC7+CDT1+DBF4+MCM2+MCM3+MCM4+MCM5+MCM6+MCM7+ORC1+ORC2+ORC3+ORC4+ORC5+ORC6
Organism: Homo sapiens
Identifier: complex of O00311_O43913_O43929_P25205_P33991_P33992_P33993_P49736_Q13415_Q13416_Q14566_Q99741_Q9H211_Q9UBD5_Q9UBU7_Q9Y5N6

Regulation collected from pathway and interaction resources:
Signalling regulators without a cited paper, each activates CDC6+CDC7+CDT1+DBF4+MCM2+MCM3+MCM4+MCM5+MCM6+MCM7+ORC1+ORC2+ORC3+ORC4+ORC5+ORC6: MCM2+MCM3+MCM4+MCM5+MCM6+MCM7 [KEGG-MEDICUS]

Intercellular roles and location: intracellular